Curated chemical-gene interactions, Comparative Toxicogenomics Database
Organism: Mus musculus

The compound affects the expression of mRNA:
- Ccna1, Ccna2, Ccnb1, Ccnb2, Ccnc, Ccnd1, Ccne1, Ccnf, Cdk2, Cdk4, Cdkn1a, Cdkn1b, Cdkn2a, E2f1, E2f2, E2f3, E2f4, Rbl1, Rbl2, Trp53 (PMID 18931217)

The compound results in decreased expression of protein:
- Il13, Il4, Lgals1, Tgfa (PMID 18382663)
- Nefm, Ngf, Nnat, Uchl1 (PMID 34193770)
- Bcl2, Sirt1 (PMID 32228195)

The compound results in increased expression of protein:
- S100a8, S100a9 (PMID 18382663)
- Bax (PMID 32228195)

The compound results in increased secretion of protein:
- Calca (PMID 18172555)

The compound results in increased activity of protein:
- Trpa1 (PMID 18172555)

Interactions in context:
- capsazepine inhibits the reaction [the compound results in increased secretion of CALCA protein] (PMID 18172555)
- TRPV1 protein affects the reaction [the compound results in increased secretion of CALCA protein] (PMID 18172555)
- the compound inhibits the reaction [Bee Venoms promotes the reaction [Methamphetamine results in increased expression of FOS protein]] (PMID 20950675)
- the compound results in increased expression of and results in increased acetylation of FOXO3 protein (PMID 32228195)
- the compound inhibits the reaction [Lipopolysaccharides results in increased expression of and results in increased localization of HMGB1 protein] (PMID 21288974)
- the compound inhibits the reaction [Lipopolysaccharides results in increased expression of HMGB1 mRNA] (PMID 21288974)
- NGF protein inhibits the reaction [the compound results in decreased expression of NEFM protein] (PMID 34193770)
- NNAT protein inhibits the reaction [the compound results in decreased expression of NEFM protein] (PMID 34193770)
- NGF protein inhibits the reaction [the compound results in decreased expression of NNAT protein] (PMID 34193770)
- NGF protein inhibits the reaction [the compound results in decreased expression of UCHL1 protein] (PMID 34193770)
- NNAT protein inhibits the reaction [the compound results in decreased expression of NGF protein] (PMID 34193770)
- NNAT protein inhibits the reaction [the compound results in decreased expression of UCHL1 protein] (PMID 34193770)
- the compound inhibits the reaction [[Desipramine results in decreased activity of SLC6A2 protein] which results in decreased abundance of Norepinephrine] (PMID 16725121)
- the compound inhibits the reaction [lipopolysaccharide, Escherichia coli O111 B4 results in increased expression of TNF mRNA] (PMID 32471037)
- the compound inhibits the reaction [lipopolysaccharide, Escherichia coli O111 B4 results in increased expression of TNF protein] (PMID 32471037)

Effects on cell and tissue processes:
- the compound results in decreased apoptotic process, in Neutrophils, Cells, Cultured (PMID 18382663)
- Clonidine inhibits the reaction [the compound results in decreased axo-dendritic transport], in Ganglia, Spinal, Neurons, Cells, Cultured (PMID 18791189)
- KN 62 inhibits the reaction [the compound results in decreased axo-dendritic transport], in Ganglia, Spinal, Cells, Cultured (PMID 11575541)
- the compound results in decreased axo-dendritic transport, in Ganglia, Spinal, Cells, Cultured (PMID 11575541)
- the compound results in decreased axo-dendritic transport, in Ganglia, Spinal, Neurons, Cells, Cultured (PMID 18791189)
- Yohimbine promotes the reaction [Clonidine inhibits the reaction [the compound results in decreased axo-dendritic transport]], in Ganglia, Spinal, Neurons, Cells, Cultured (PMID 18791189)
- ziconotide inhibits the reaction [the compound results in decreased axo-dendritic transport], in Ganglia, Spinal, Neurons, Cells, Cultured (PMID 18791189)
- the compound affects cell cycle, in NIH 3T3 Cells (PMID 18931217)
- KN 62 inhibits the reaction [the compound results in decreased cell population proliferation], in Ganglia, Spinal, Cells, Cultured (PMID 11575541)
- the compound results in decreased cell population proliferation, in Ganglia, Spinal, Cells, Cultured (PMID 11575541)
- the compound results in decreased cell population proliferation, in NIH 3T3 Cells (PMID 18931217)
- the compound results in decreased cell population proliferation, in Peyer's Patches, T-Lymphocytes, Cells, Cultured (PMID 20466400)
- the compound results in decreased cell population proliferation, in Breast, Cell Line, Tumor (PMID 34193770)
- NGF protein inhibits the reaction [the compound results in decreased cell population proliferation], in Breast, Cell Line, Tumor (PMID 34193770)
- NNAT protein inhibits the reaction [the compound results in decreased cell population proliferation], in Breast, Cell Line, Tumor (PMID 34193770)
- the compound results in decreased histamine secretion mediated by immunoglobulin, in Bone Marrow, Mast Cells, Cells, Cultured (PMID 8933856)
- the compound results in decreased MAPK cascade, in Peyer's Patches, T-Lymphocytes, Cells, Cultured (PMID 20466400)
- the compound inhibits the reaction [decamethrin results in increased monoatomic ion transport], in Nervous System, Cell Line, Tumor (PMID 2167745)
- the compound inhibits the reaction [Cnidarian Venoms results in increased negative regulation of smooth muscle contraction], in Penis (PMID 21319174)
- the compound results in decreased neuron projection, in Breast, Cell Line, Tumor (PMID 34193770)
- NGF protein inhibits the reaction [the compound results in decreased neuron projection], in Breast, Cell Line, Tumor (PMID 34193770)
- NNAT protein inhibits the reaction [the compound results in decreased neuron projection], in Breast, Cell Line, Tumor (PMID 34193770)
- the compound inhibits the reaction [lipopolysaccharide, Escherichia coli O111 B4 results in increased positive regulation of nitric oxide biosynthetic process], in RAW 264.7 Cells (PMID 32471037)
- the compound inhibits the reaction [Cnidarian Venoms results in increased positive regulation of smooth muscle contraction], in Vas Deferens (PMID 21319174)
- the compound affects regulation of membrane potential, in Nervous System, Cell Line, Tumor (PMID 2167745)
- KIT protein affects the reaction [the compound affects regulation of vascular permeability], in Animal Structures, Leg (PMID 32061592)
- the compound affects regulation of vascular permeability, in Animal Structures, Leg (PMID 32061592)

Compound: Lidocaine (MeSH D008012)
